A compound

Properties:
* Formula: C23H30N2O2
* Exact mass: 366.2307
* Mol weight: 366.50

Reactions:
* Fumigaclavine A + Dimethylallyl diphosphate <=> this compound + Diphosphate (R10201, EC 2.5.1.100)

Pathways:
* Indole alkaloid biosynthesis (map00901)
* Metabolic pathways (map01100)
* Biosynthesis of secondary metabolites (map01110)

Modules:
* Fumigaclavine biosynthesis, chanoclavine-I aldehyde => this compound (M00964)

Classification:
* Secondary metabolites in pathway maps [br08011.html] > Biosynthetic pathways and modules of secondary metabolites

The compound described above: Fumigaclavine C
KEGG compound C20438

Cross-references:
* PubChem: 163312175
* ChEBI: 181937
